CYBA (cytochrome b-245, alpha polypeptide)
Signalling relations curated in SPIKE. Organism: Homo sapiens.

Interacts with: NCF1 [PMID 17803994]; RAC1 (IP) [PMID 16189514]; CYBB (IP) [PMID 16189514]; NCF1C (IP) [PMID 16189514]; NCF2 (IP) [PMID 16189514]; NCF4 [PMID 17803994]